Enzyme: CDK1
Species: Cricetulus griseus
Database: iPTMnet
Note: the organism is that of the substrates

Substrates (phosphorylation sites) (1):
- Plec (plectin): T4328 (UniProt); PMID 8626512
